Source: MetaCyc pathway diagram

Processes:
1. gibberellin A12 + 2-oxoglutarate + O2 => succinate + gibberellin A14 + CO2
   catalysed by: gibberellin 2β,3β-hydroxylase
2. O2 + 2-oxoglutarate + gibberellin A14 => gibberellin A37 + CO2 + succinate
   catalysed by: gibberellin 20-oxidase
3. O2 + 2-oxoglutarate + GA15 => CO2 + gibberellin A37 + succinate
   catalysed by: GA3OX; gibberellin 2β,3β-hydroxylase (needs or is activated by Fe2+, L-ascorbate)
4. gibberellin A37 + O2 + 2-oxoglutarate => CO2 + succinate + gibberellin A36 + H2O
   catalysed by: gibberellin 20-oxidase
5. O2 + gibberellin A36 + NADP+ + 2-oxoglutarate => NADPH + 2 CO2 + succinate + gibberellin A4
   catalysed by: gibberellin 20-oxidase

Pathway name: gibberellin biosynthesis II (early C-3 hydroxylation)

Identifier: PWY-5036
